UBAP2L: innate immunity interactions
Curated in InnateDB. Organism: Homo sapiens.

BMI1 physically associates with UBAP2L (physical association). coimmunoprecipitation, epithelial cell, prostate gland, PMID 24457600